EC 5.1.1.4: proline racemase

Class: Isomerases (EC 5.-.-.-) > Racemases and epimerases (EC 5.1.-.-) > Acting on amino acids and derivatives (EC 5.1.1.-)
Reaction catalysed:
- L-proline = D-proline
Rhea reactions: L-proline = D-proline (RHEA:10680)

Swiss-Prot proteins (5 in 4 organisms):
- Acetoanaerobium sticklandii (strain ATCC 12662 / DSM 519 / JCM 1433 / CCUG 9281 / NCIMB 10654 / HF) (Clostridium sticklandii): prdF (E3PTZ4)
- Clostridioides difficile (Peptoclostridium difficile): A8DEZ8
- Clostridioides difficile (strain 630) (Peptoclostridium difficile): CD630_32370 (Q17ZY4)
- Trypanosoma cruzi (strain CL Brener): PA45-A (Q4DA80), PA45-B (Q868H8)
